Pathway figure: Synergistic therapeutic effect of NEMZC-mediated treatment on PAH through the modulation of EndoMT and inflammation
Paper: Neutrophil-mediated delivery of curcumin-loaded manganese-doped zeolitic imidazolate framework-8 nanozymes for pulmonary arterial hypertension. Chun Dai, et al. J Nanobiotechnology. 2026;24(NA). PMC13032695, S1
Candidate Homo sapiens genes, from OCR of the figure and alias matching: PIK3CA, PIK3CB, PIK3CD, PIK3CG, PIK3R3, PIK3R4, PIK3R5, PIK3R6, PIK3R1, PIK3R2, NFKB1, PAH

Caption: Schematic representation of the synergistic therapeutic effect of NEMZC-mediated treatment on PAH through the modulation of EndoMT and inflammation. (A) Procedure for synthesizing NEMZC. (B-C) After intravenous injection, NEMZC nanoparticles circulate systemically and preferentially accumulate at PAH lesions through chemotactic guidance. In the inflammatory microenvironment, NEs extracellular trap (NET) formation is induced in response to inflammation, facilitating the controlled release of Mn-ZIF-8. At the molecular level, nanozymes and Cur jointly regulate the PI3K-NF-κB inflammatory signaling pathway
